One subsystem of OptFlux repository model iWV1314, a genome-scale metabolic model of an organism that the file does not name: 1 reaction.

1. Maintenance requirements (non-growth associated)
   H2O_H2O + ATP_C10H16N5O13P3 → hydrogen_H2 + phosphate_H3O4P + ADP_C10H15N5O10P2  (cytosol)

Subsystem: Maintenance requirements (non-growth associated)